sox18 has role in heart development in Xenopus
GO-CAM causal activity model. Organism: Xenopus laevis.
Gene products: gata4.L, sox18.L

Activities:
1. activity of sox18.L [PMID 38373462]
   is causally upstream of or within step 2 (heart development) [PMID 38373462]
2. heart development
   primary input: gata4.L [PMID 38373462]